EC 1.14.14.148: angelicin synthase (BRENDA)
Synonyms: angelicin synthase, EC 1.14.13.115

Protein in Pastinaca sativa: CYP71AJ4 (C0SJS3) (fragment) [Larbat 2009]
Natural substrates and products in Pastinaca sativa: (+)-columbianetin + [reduced NADPH-hemoprotein reductase] + O2 -> angelicin + acetone + [oxidized NADPH-hemoprotein reductase] + H2O (the enzyme is involved in angular furanocoumarin pathway; product: negligible amounts of a hydroxylated columbianetin by-product) [Larbat 2009]
Substrates and products in Pastinaca sativa: (+)-columbianetin + [reduced NADPH-hemoprotein reductase] + O2 -> angelicin + acetone + [oxidized NADPH-hemoprotein reductase] + H2O (angelicin synthase attacks columbianetin by syn-elimination of hydrogen from C-3'; product: negligible amounts of a hydroxylated columbianetin by-product) [Larbat 2009]; syn-[3'D]columbianetin + [reduced NADPH-hemoprotein reductase] + O2 -> syn-[3'D](anti-3'-hydroxy)-columbianetin + [oxidized NADPH-hemoprotein reductase] + H2O [Larbat 2009]
Cofactors in Pastinaca sativa: cytochrome P450 [Larbat 2009]
KM in Pastinaca sativa: 0.0014 mM for syn-[3'D]columbianetin (pH 7.0, formation of angelicin) [Larbat 2009]; 0.0014 mM for (+)-columbianetin (pH 7.0, isopropyloxy-hydroxylation of substrate) [Larbat 2009]; 0.002 mM for syn-[3'D]columbianetin (pH 7.0, isopropyloxy-hydroxylation of substrate) [Larbat 2009]; 0.0021 mM for (+)-columbianetin (pH 7.0, formation of angelicin) [Larbat 2009]; 0.0038 mM for syn-[3'D]columbianetin (pH 7.0, anti-3'-hydroxylation of substrate) [Larbat 2009]
kcat in Pastinaca sativa: 0.06 s-1 for syn-[3'D]columbianetin (pH 7.0, isopropyloxy-hydroxylation of substrate) [Larbat 2009]; 0.27 s-1 for syn-[3'D]columbianetin (pH 7.0, formation of angelicin) [Larbat 2009]; 0.32 s-1 for (+)-columbianetin (pH 7.0, isopropyloxy-hydroxylation of substrate) [Larbat 2009]; 1.9 s-1 for (+)-columbianetin (pH 7.0, formation of angelicin) [Larbat 2009]; 3.9 s-1 for syn-[3'D]columbianetin (pH 7.0, anti-3'-hydroxylation of substrate) [Larbat 2009]
kcat/KM in Pastinaca sativa: 30 mM-1 s-1 for syn-[3'D]columbianetin (pH 7.0, isopropyloxy-hydroxylation of substrate) [Larbat 2009]; 188 mM-1 s-1 for syn-[3'D]columbianetin (pH 7.0, formation of angelicin) [Larbat 2009]; 227 mM-1 s-1 for (+)-columbianetin (pH 7.0, isopropyloxy-hydroxylation of substrate) [Larbat 2009]; 920 mM-1 s-1 for (+)-columbianetin (pH 7.0, formation of angelicin) [Larbat 2009]; 967 mM-1 s-1 for syn-[3'D]columbianetin (pH 7.0, anti-3'-hydroxylation of substrate) [Larbat 2009]
Source tissue in Pastinaca sativa: leaf [Larbat 2009]
pH optimum in Pastinaca sativa: 7 [Larbat 2009]
Temperature optimum in Pastinaca sativa: 27-30 °C [Larbat 2009]
Cloning in Pastinaca sativa: expressed in yeast [Larbat 2009]
Names used in Pastinaca sativa: angelicin synthase (monooxygenase involved in angular furanocoumarin biosynthesis) [Larbat 2009]

Protein in Peucedanum praeruptorum: A0A6B9R6D5 [Jian 2020]
Substrates and products in Peucedanum praeruptorum: (+)-columbianetin + [reduced NADPH-hemoprotein reductase] + O2 -> angelicin + acetone + [oxidized NADPH-hemoprotein reductase] + H2O [Jian 2020]
KM in Peucedanum praeruptorum: 0.0052 mM for (+)-columbianetin (pH 7.5, 27°C) [Jian 2020]
Expression in Peucedanum praeruptorum: down-regulated (transcript levels of are down-regulated under UV, cold, hot, oxidative stress and methyl jasmonate treatment) [Jian 2020]
Localisation in Peucedanum praeruptorum: microsome [Jian 2020]
Source tissue in Peucedanum praeruptorum: root (highest transcript level) [Jian 2020]
pH optimum in Peucedanum praeruptorum: 7.5 [Jian 2020]

References:
[Larbat 2009] Larbat, R.; Hehn, A.; Hans, J.; Schneider, S.; Jugde, H.; Schneider, B.; Matern, U.; Bourgaud, F. Isolation and functional characterization of CYP71AJ4 encoding for the first P450 monooxygenase of angular furanocoumarin biosynthesis (2009), J. Biol. Chem., 284, 4776-4785.
[Jian 2020] Jian, X.; Zhao, Y.; Wang, Z.; Li, S.; Li, L.; Luo, J.; Kong, L. Two CYP71AJ enzymes function as psoralen synthase and angelicin synthase in the biosynthesis of furanocoumarins in Peucedanum praeruptorum Dunn (2020), Plant Mol. Biol., 104, 327-337 .